OPC4-CoA + FAD <=> trans-2-Enoyl-OPC4-CoA + FADH2
KEGG reaction R07896

## Equation
OPC4-CoA + FAD <=> trans-2-Enoyl-OPC4-CoA + FADH2

## Compounds
FAD (C00016, C27H33N9O15P2)
FADH2 (C01352, C27H35N9O15P2)
OPC4-CoA (C16335, C35H56N7O18P3S)
trans-2-Enoyl-OPC4-CoA (C16336, C35H54N7O18P3S)

## Substrate-product pairs
OPC4-CoA / trans-2-Enoyl-OPC4-CoA (RC00052)
FAD / FADH2 (RC00126)

## Pathways
alpha-Linolenic acid metabolism (map00592)
Metabolic pathways (map01100)
Biosynthesis of secondary metabolites (map01110)

## Modules
Jasmonic acid biosynthesis (M00113)

## Enzymes
acyl-CoA oxidase (EC 1.3.3.6)

## Orthologs
acyl-CoA oxidase (ACOX1_3, POX1, K00232): human ACOX1, ACOX3; budding yeast POX1; Arabidopsis ACX3, ACX6, ACX5, AT3G06690, ACX4, ACX1, ACX2
